LPS lipid A biosynthesis in Aliarcobacter butzleri (strain RM4018) (Arcobacter butzleri)

Class: Bacterial outer membrane biogenesis

Member: Bifunctional protein GlmU, gene glmU (Abu_2204), UniProt A8EWU5, EC 2.7.7.23, 2.3.1.157
  alpha-D-glucosamine 1-phosphate + acetyl-CoA = N-acetyl-alpha-D-glucosamine 1-phosphate + CoA + H(+) [RHEA:13725]
  N-acetyl-alpha-D-glucosamine 1-phosphate + UTP + H(+) = UDP-N-acetyl-alpha-D-glucosamine + diphosphate [RHEA:13509]
  Cofactors: Mg(2+)
  Location: Cytoplasm
  Evidence for the pathway: by sequence model
